EC 1.1.1.270: 3beta-hydroxysteroid 3-dehydrogenase (BRENDA) (part 1 of 2)
Synonyms: 17beta-HSD7, 17beta-hydroxysteroid dehydrogenase type 7, 3-keto reducing enzyme, 3-keto reductase, 3-keto-reductase, 3-ketoreductase, 3-ketosteroid reductase, 3-KSR, 3-oxo steroid reductase, 3-oxosteroid reductase, 3beta-HSD, 3beta-HSD1, 3beta-HSD2, 3beta-HSDH, 3beta-hydroxysteroid dehydrogenase, 3beta-hydroxysteroid dehydrogenase type 1, 3beta-hydroxysteroid dehydrogenase/Delta 5->4-isomerase type 1, 3beta-hydroxysteroid dehydrogenase/Delta 5->4-isomerase type 2, 3beta-hydroxysteroid dehydrogenase/isomerase, AKR1C1, AKR1C2, AKR1Cs, aldo-keto reductase 1C2, CDD59473, Erg27, Erg27p, Hsd17, HSD17B7, HSD3B1, reductase, 3-oxo steroid, reductive 3beta-HSD, SDR11E1, SDR11E2, steroid-3-ketoreductase, sterol 3-ketoreductase, sterone-reducing enzyme, type 3 3alpha-hydroxysteroid dehydrogenase
MetaCyc pathways: 24-epi-campesterol, fucosterol, and clionasterol biosynthesis (diatoms); allopregnanolone biosynthesis; backdoor pathway of androgen biosynthesis; bile acid 7alpha-dehydroxylation; bile acids 3-O-epimerization; cholesterol biosynthesis (algae, late side-chain reductase); cholesterol biosynthesis (diatoms); cholesterol biosynthesis (plants, early side-chain reductase); cholesterol biosynthesis I; cholesterol biosynthesis II (via 24,25-dihydrolanosterol); digitoxigenin biosynthesis; iso-bile acids biosynthesis I; iso-bile acids biosynthesis II; phytosterol biosynthesis (plants); sterol biosynthesis (methylotrophs); zymosterol biosynthesis
KEGG pathways: Biosynthesis of secondary metabolites; Steroid biosynthesis; Steroid hormone biosynthesis
BRENDA pathways: cholesterol biosynthesis

Billheimer, J.T.; Alcorn, M.; Gaylor, J.L. Solubilization and partial purification of a microsomal 3-ketosteroid reductase of cholesterol biosynthesis (1981), Arch. Biochem. Biophys., 211, 430-438.
Organisms: Rattus norvegicus
Protein: male sprague-dawley rats
Natural substrates and products: catalyzes NADPH-dependent reduction of 3-ketosteroid intermediates, 4-methyl sterol intermediates, of cholesterol biosynthesis from lanosterol, regenerates 3beta-hydroxy sterol; enzyme of cholesterol biosynthesis; involved in the 10-step oxidative removal of the 4-gem-dimethyl group of sterols
Substrates and products: 4,4-gem-dimethyl-5alpha-cholest-7-en-3-one + NADPH -> 4,4-gem-dimethyl-5alpha-cholest-7-en-3beta-ol + NADP+; 4alpha-methyl-5alpha-cholest-7-en-3-one + NADPH -> 4alpha-methyl-5alpha-cholest-7-en-3beta-ol + NADP+ (best substrate, reduction consistently about two times greater for monosubstituted steroid); substrate specificity; sterol substrate specificity with 4alpha-monomethyl- and 4,4-dimethyl-3-ketosteroids
Cofactors: essentially inactive with NADH; NADPH (specific for NADPH, NADH is essentially inactive, less than 10%)
Activators (+): cytosolic Z protein (fatty acid-binding protein, membrane-bound enzyme, twofold to threefold activation, stimulatory activity is lost after solubilization of microsomal enzyme. Stimulation reversed by titration of Z-protein with either fatty acids or anti-Z-protein immunoglobulin. Stimulation not restored by incorporating partially purified reductase into an artificial phospholipid membrane); no activation by greatly increasing detergent concentration, Triton WR-1339, to a final concentration of 0.6%, no or poor activation by intestinal bile acid sequestrant, cholestyramine, no activation by bovine serum albumin
Inhibitors (-): ionic detergents (inactivation by strong solutions of ionic detergents, ethylene glycol minimizes inactivation); no inhibition by greatly increasing detergent concentration, Triton WR-1339, to a final concentration of 0.6%
KM: 0.078 mM for 4alpha-methyl-5alpha-cholest-7-en-3-one (solubilized enzyme); 0.236 mM for 4alpha-methyl-5alpha-cholest-7-en-3-one (microsomal-bound enzyme)
Specific activity: 0.0014 µmol/min/mg (partially purified enzyme)
Localisation: membrane (membrane-bound); microsome (microsomal-bound)
Source tissue: liver
Molecular weight: chromatography on Sepharose 2B column shows ketoreductase activity eluted as high-molecular-weight complex
pH optimum: 7.4 (assay at)
Temperature optimum: 37 °C (assay at)
Stability: enzyme extreme labile; enzyme stable in presence of high concentrations of detergents; ethylene glycol stabilizes; stable against subtilisin VII, no attendent loss of 3-ketoreductase activity
Purification: solubilization with Lubrol-WX in the presence of cholic acid, and partial purification
Application: analysis (enzyme can be used for reconstitution of 4-methyl sterol demethylations of cholesterol biosynthesis from lanosterol)

Appelkvist, E.L.; Reinhart, M.; Fischer, R.; Billheimer, J.; Dallner, G. Presence of individual enzymes of cholesterol biosynthesis in rat liver peroxisomes (1990), Arch. Biochem. Biophys., 282, 318-325.
Organisms: Rattus norvegicus
Protein: male sprague-dawley rats
Natural substrates and products: enzyme of cholesterol biosynthesis; enzyme of mevalonate pathway for biosynthesis of cholesterol from lanosterol
Substrates and products: 4,4-gem-dimethyl-5alpha-cholest-7-en-3-one + NADPH -> 4,4-gem-dimethyl-5alpha-cholest-7-en-3beta-ol + NADP+
Cofactors: NADPH
Activators (+): no effect, no activation by cholestyramine
Localisation: membrane (membrane-bound); microsome; peroxisome
Source tissue: liver
Temperature optimum: 37 °C (assay at)

Pascal, S.; Taton, M.; Rahier, A. Plant sterol biosynthesis: identification of a NADPH dependent sterone reductase involved in sterol-4 demethylation (1994), Arch. Biochem. Biophys., 312, 260-271.
Organisms: Zea mays
Protein: maize, variety LG11
Reaction and mechanism: a 3beta-hydroxysteroid + NADP+ = a 3-oxosteroid + NADPH + H+ (stereoselectivity : #1,4,5# catalyzes reduction of the 3-keto group to a 3beta-hydroxyl group <5,6,7>)
Natural substrates and products: constitutive component of microsomal sterol 4-demethylation complex in photosynthetic organism; enzyme of plant sterol biosynthesis, involved in sterol-4 demethylation, invoves the removal of two methyl groups at C4
Substrates and products: 24-ethylidenelophenone + NADPH <=> 24-ethylidenelophenol + NADP+ (oxidation: poor); 24-methylenecycloartanone + NADPH => 24-methylenecycloartanol + NADP+ (7% compared with cholest-7-en-3-one, DELTA7-cholestenone); 24-methylenelophenone + NADPH -> 24-methylenelophenol + NADP+ (35% compared with cholest-7-en-3-one, DELTA7-cholestenone); 24-methylenepollinastanone + NADPH + acetate -> 24-methylenepollinastanol + NADP+ (70% compared with cholest-7-en-3-one, DELTA7-cholestenone); 24RS-dihydrocycloeucalenone + NADPH -> 24RS-dihydrocycloeucalenol + NADP+ (53% compared with cholest-7-en-3-one, DELTA7-cholestenone); 4beta-methyl-28-nor-24RS-dihydrocycloeucalenone + NADPH -> 4beta-methyl-28-nor-24RS-dihydrocycloeucalenol + NADP+ (27% compared with cholest-7-en-3-one, DELTA7-cholestenone); avenastenone + NADPH -> avenasterol + NADP+ (more than 72% compared with cholest-7-en-3-one, DELTA7-cholestenone); cholest-7-en-3-one + NADPH => 3beta-hydroxy-cholest-7-ene + NADP+ (DELTA7-cholestenone, best substrate; product: DELTA7-cholesterol); cholestanone + NADPH -> cholestanol + NADP+ (57% compared with cholest-7-en-3-one, DELTA7-cholestenone); cycloartenone + NADPH => cycloartenol + NADP+ (7% compared with cholest-7-en-3-one, DELTA7-cholestenone); cycloeucalenone + NADPH + H+ <=> cycloeucalenol + NADP+ (putative endogenous substrate for sterone reductase; product: reverse oxidation: about 35% of forward reductase rate); cycloeucalenone + NADPH + H+ <=> cycloeucalenol + NADP+ (putative endogenous substrate for sterone reductase; product: 17-(4-isopropyl-1-methyl-pent-4-enyl)-4,13,14-trimethyl-tetradecahydro-cyclopropa[9,10]cyclopenta[a]phenanthren-3beta-ol); cycloeucalenone + NADPH + H+ <=> cycloeucalenol + NADP+ (68% compared with cholest-7-en-3-one, DELTA7-cholestenone; product: reverse oxidation: about 35% of forward reductase rate); cycloeucalenone + NADPH + H+ <=> cycloeucalenol + NADP+ (68% compared with cholest-7-en-3-one, DELTA7-cholestenone; product: 17-(4-isopropyl-1-methyl-pent-4-enyl)-4,13,14-trimethyl-tetradecahydro-cyclopropa[9,10]cyclopenta[a]phenanthren-3beta-ol); cyclolaudenone + NADPH -> cyclolaudenol + NADP+ (10% compared with cholest-7-en-3-one, DELTA7-cholestenone); DELTA7-chondrillastenone + NADPH -> DELTA7-chondrillasterol + NADP+ (70% compared with cholest-7-en-3-one, DELTA7-cholestenone; product: 17-(4-ethyl-1,5-dimethyl-hex-2-enyl)-10,13-dimethyl-2,3,4,5,6,9,10,11,12,13,14,15,16,17-tetradecahydro-1H-cyclopenta[a]phenanthren-3beta-ol); DELTA7-chondrillastenone + NADPH -> DELTA7-chondrillasterol + NADP+ (5alpha,28beta(H)-stigmasta-7,22-dien-3-one; product: 17-(4-ethyl-1,5-dimethyl-hex-2-enyl)-10,13-dimethyl-2,3,4,5,6,9,10,11,12,13,14,15,16,17-tetradecahydro-1H-cyclopenta[a]phenanthren-3beta-ol); substrate specificity; coprostanol: not a substrate; 3-keto reducing enzyme is specific for a 5alpha, trans A/B ring junction in the sterone substrate, as found in all sterol biosynthesis intermediates; 4alpha-methyl-9beta,19-cyclo-C30-sterones and 4-desmethyl-DELTA7-C27-sterones or C30-sterones are preferentially reduced, 4,4-dimethyl-C30-sterones or C31-sterones react poorly. Produces stereoselectively corresponding 3beta-alcohol derivatives, no 3alpha-alcohol product is formed; catalyzes NADPH-dependent C-3 reduction of various sterones to produce stereoselectively the corresponding 3beta-hydroxy derivatives; obtusifolione + NADPH -> obtusifoliol + NADP+ (43% compared with cholest-7-en-3-one, DELTA7-cholestenone; product: 4,14-dimethyl-ergosta-8,24(28)-dien-3-ol); obtusifolione + NADPH -> obtusifoliol + NADP+ (4,14-dimethyl-ergosta-8,24(28)-dien-3-one; product: 4,14-dimethyl-ergosta-8,24(28)-dien-3-ol); spinastenone + NADPH -> spinasterol + NADP+ (32% compared with cholest-7-en-3-one, DELTA7-cholestenone)
Cofactors: essentially inactive with NADH; NADP+ (oxidation, poorly, only few substrates); NADPH (specific for NADPH, NADH is essentially inactive, less than 10%)
Activators (+): no activation by 1 mM hydrogen peroxide
Inhibitors (-): itraconazole (no inhibition); no inhibition by azole inhibitors, 1 mM, pyrifenox, ketoconazole, and itraconazole, no inhibition by phenobarbital and pyrazole. No inhibition by 1 mM cyanide or 1 mM hydrogen peroxide, insensitive to carbon monooxide
KM: 0.003 mM for NADPH (substrate: DELTA7-chondrillastenone); 0.004 mM for NADPH (substrate: cycloeucalenone); 0.067 mM for cycloartenone; 0.085 mM for 24-methylenecycloartanone; 0.1 mM for cyclolaudenone; 0.162 mM for 24-methylenelophenone; 0.22 mM for cholestanone; 0.22 mM for cycloeucalenone; 0.245 mM for DELTA7-chondrillastenone; 0.26 mM for obtusifolione; 0.42 mM for DELTA7-cholestenone
Localisation: membrane; microsome
Source tissue: embryo; seedling

Wieland, S.J.; Fox, T.O. A DNA-binding of mouse kidney 3-ketosteroid reductase: comparison with androgen receptors (1981), Steroids, 37, 527-538.
Organisms: Mus musculus
Protein: wild-type
Natural substrates and products: enzyme might form complexes with other proteins, including possibly DNA-binding proteins, under low ionic strength conditions
Substrates and products: 17beta-hydroxy-5alpha-androstan-3-one + NADPH -> 5alpha-androstane-3beta,17beta-diol + NADP+ (5alpha-dihydrotestosterone; product: androstanediol); 17beta-hydroxy-5alpha-androstan-3-one + NADPH -> 5alpha-androstane-3beta,17beta-diol + NADP+ (5alpha-dihydrotestosterone; product: 5alpha-androstane-3alpha,17beta-diol or 5alpha-androstane-3beta,17beta-diol); 17beta-hydroxy-5alpha-androstan-3-one + NADPH -> 5alpha-androstane-3beta,17beta-diol + NADP+ (DHT; product: androstanediol); 17beta-hydroxy-5alpha-androstan-3-one + NADPH -> 5alpha-androstane-3beta,17beta-diol + NADP+ (DHT; product: 5alpha-androstane-3alpha,17beta-diol or 5alpha-androstane-3beta,17beta-diol); 17beta-hydroxy-5alpha-androstan-3-one + NADPH -> 5alpha-androstane-3beta,17beta-diol + NADP+ (dihydrotestosterone; product: androstanediol); 17beta-hydroxy-5alpha-androstan-3-one + NADPH -> 5alpha-androstane-3beta,17beta-diol + NADP+ (dihydrotestosterone; product: 5alpha-androstane-3alpha,17beta-diol or 5alpha-androstane-3beta,17beta-diol)
Cofactors: NADPH
Localisation: cytoplasm
Source tissue: brain; hypothalamus; kidney
Temperature optimum: 25 °C (assay at)
Thermal stability: 25 °C (2 h at 25°C: 84% of activity remained, 8 h at 25°C: 74-76% of activity remained)

Vanden Bossche, H.; Marichal, P.; Le Jeune, L.; Coene, M.C.; Gorrens, J.; Cools, W. Effects of itraconazole on cytochrome P-450-dependent sterol 14alpha-demethylation and reduction of 3-ketosteroids in Cryptococcus neoformans (1993), Antimicrob. Agents Chemother., 37, 2101-2105.
Organisms: Cryptococcus neoformans
Protein: var. neoformans, B42419, ATCC 32265, pathogenic fungus
Natural substrates and products: enzyme of sterol, ergosterol, biosynthesis, enzyme catalyzes last step in demethylation at C-4
Substrates and products: NADPH-dependent 3-ketosteroid reductase catalyzes reduction of the 3-keto group to a 3beta-hydroxyl group; obtusifolione + NADPH -> obtusifoliol + NADP+ (4,14-dimethyl-ergosta-8,24(28)-dien-3-one; product: 4,14-dimethyl-ergosta-8,24(28)-dien-3-ol)
Cofactors: NADPH (NADPH-dependent)
Inhibitors (-): itraconazole (triazole antifungal agent, inhibits NADPH-dependent 3-ketosteroid reductase directly or indirectly)

Huang, X.F.; Luu-The, V. Gene structure, chromosomal localization and analysis of 3-ketosteroid reductase activity of the human 3(alpha->beta)-hydroxysteroid epimerase (2001), Biochim. Biophys. Acta, 1520, 124-130.
Organisms: Homo sapiens
Protein: human; 3-ketosteroid reductase activity of the human 3(alpha-beta)-hydroxysteroid epimerase
Reaction and mechanism: a 3beta-hydroxysteroid + NADP+ = a 3-oxosteroid + NADPH + H+ (stereoselectivity : #1,4,5# catalyzes reduction of the 3-keto group to a 3beta-hydroxyl group <5,6,7>)
Substrates and products: 5alpha-androstane-3,17-dione + NADPH -> epi-androsterone + NADP+ (3-ketosteroid reductase activity of the human 3(alpha-beta)-hydroxysteroid epimerase, stereoselective reduction; product: epi-ADT); 5alpha-androstane-3,17-dione + NADPH -> epi-androsterone + NADP+ (5alpha-dione; product: epi-ADT); 3-ketosteroid reductase activity of the human 3(alpha-beta)-hydroxysteroid epimerase catalyzes reduction of 3-ketosteroids to form 3beta-hydroxysteroids
Cofactors: NADPH
Localisation: microsome; 3-keto reductase activity in both microsomal fractions and intact cells
Cloning: 3-ketosteroid reductase activity of the human 3(alpha-beta)-hydroxysteroid epimerase, stable expression

De Launoit, Y.; Zhao, H.F.; Belanger, A.; Labrie, F.; Simard, J. Expression of liver-specific member of the 3beta-hydroxysteroid dehydrogenase family, an isoform possessing an almost exclusive 3-ketosteroid reductase activity (1992), J. Biol. Chem., 267, 4513-4517.
Organisms: Rattus norvegicus
Protein: male rat; isoform type III of 3beta-hydroxysteroid dehydrogenase/DELTA5-DELTA4 isomerase with almost exclusive 3-ketosteroid reductase activity
Natural substrates and products: catalyzes the conversion of 3-keto-saturated steroids such as 5alpha-dihydrotestosterone, DHT, and 5alpha-androstane-3,17-dione, A-dione, into less active steroids; step of biosynthesis of hormonal steroids
Substrates and products: 17beta-hydroxy-5alpha-androstan-3-one + NADPH => 5alpha-androstane-3beta,17beta-diol + NADP+ (5alpha-dihydrotestosterone; product: androstanediol); 17beta-hydroxy-5alpha-androstan-3-one + NADPH => 5alpha-androstane-3beta,17beta-diol + NADP+ (5alpha-dihydrotestosterone; product: corresponding 3beta-hydroxysteroid); 17beta-hydroxy-5alpha-androstan-3-one + NADPH => 5alpha-androstane-3beta,17beta-diol + NADP+ (DHT; product: androstanediol); 17beta-hydroxy-5alpha-androstan-3-one + NADPH => 5alpha-androstane-3beta,17beta-diol + NADP+ (DHT; product: corresponding 3beta-hydroxysteroid); 17beta-hydroxy-5alpha-androstan-3-one + NADPH => 5alpha-androstane-3beta,17beta-diol + NADP+ (dihydrotestosterone; product: androstanediol); 17beta-hydroxy-5alpha-androstan-3-one + NADPH => 5alpha-androstane-3beta,17beta-diol + NADP+ (dihydrotestosterone; product: corresponding 3beta-hydroxysteroid); 3-keto-5alpha-androstane steroids + NADPH => 3beta-hydroxy-5alpha-androstane steroids + NADP+; 5alpha-androstane-3,17-dione + NADPH => epi-androsterone + NADP+ (A-dione); substrate specificity
Cofactors: NADPH (NADPH preferred cofactor for 3-ketoreductase activity expressed type III isoform); NADPH (specific for NADPH, NADH is essentially inactive, less than 10%)
Inhibitors (-): trilostane (IC50: 0.00023 mM)
IC50: 0.00023 mM for trilostane (IC50: 0.00023 mM)
KM: 0.00012 mM for NADPH (substrate: 5alpha-dihydrotestosterone, DHT)
Source tissue: liver
pH optimum: 7.5 (assay at)
Temperature optimum: 37 °C (assay at)
Cloning: isoform type III of 3beta-hydroxysteroid dehydrogenase/DELTA5-DELTA4 isomerase with almost exclusive 3-ketosteroid reductase activity, cDNA expression

Rizner, T.L.; Lin, H.K.; Peehl, D.M.; Steckelbroeck, S.; Bauman, D.R.; Penning, T.M. Human type 3 3alpha-hydroxysteroid dehydrogenase (aldo-keto reductase 1C2) and androgen metabolism in prostate cells (2003), Endocrinology, 144, 2922-2932.
Organisms: Homo sapiens
Natural substrates and products: 5alpha-dihydrotestosterone + NADPH + H+ -> 5alpha-androstan-3alpha,17beta-diol + NADP+ (in prostate cells AKR1C2 acts as a 3-ketosteroid reductase to eliminate 5alpha-dihydrotestosterone and prevents activation of androgen receptor. AKR1C2 does not act as an oxidase due to either potent product inhibition by NADPH or because it cannot surmount the oxidative 17beta-hydroxysteroid dehydrogenase present. AKR1C2 is not a source of 5alpha-dihydrotestosterone in PC-3 cells)
Substrates and products: 3alpha-androstanediol + NAD+ -> 5alpha-dihydrotestosterone + NADH; 5alpha-dihydrotestosterone + NADPH + H+ -> 5alpha-androstan-3alpha,17beta-diol + NADP+
Cofactors: NADPH
Inhibitors (-): NADPH (the NAD+:NADPH ratio in cell will determinewhether AKR1C2 makes 5alpha-dihydrotestosterone)
Source tissue: PC-3 cell (AKR1C2 is not a source of 5alpha-dihydrotestosterone in PC-3 cells); prostate (in primary cultures of epithelial cells, high levels of AKR1C2 transcripts are detected in prostate cancer, but not in cell from normal prostate. In prostate cells AKR1C2 acts as a 3-ketosteroid reductase to eliminate 5alpha-dihydrotestosterone and prevents activation of androgen receptor); prostate cancer cell (in primary cultures of epithelial cells, high levels of AKR1C2 transcripts are detected in prostate cancer, but not in cell from normal prostate)
Names used: AKR1C2; aldo-keto reductase 1C2; type 3 3alpha-hydroxysteroid dehydrogenase

Steckelbroeck, S.; Jin, Y.; Gopishetty, S.; Oyesanmi, B.; Penning, T.M. Human cytosolic 3alpha-hydroxysteroid dehydrogenases of the aldo-keto reductase superfamily display significant 3beta-hydroxysteroid dehydrogenase activity: implications for steroid hormone metabolism and action (2004), J. Biol. Chem., 279, 10784-10795.
Organisms: Homo sapiens
Protein: AKR1C1 (Q04828)
Natural substrates and products: 2 17beta-hydroxy-5alpha-androstan-3-one + 2 NADPH + 2 H+ -> 5alpha-androstane-3beta,17beta-diol + 5alpha-androstane-3alpha,17beta-diol + 2 NADP+ (AKR1cs are a source of beta-tetrahydrosteroids. This is of physiological significance because the formation of 3beta-diol in contrast to 3alpha-diol is virtually irreversible, the 3beta-diol is a pro-apoptotic ligand for estrogen receptor beta, and 3beta-tetrahydrosteroids act as gamma-aminobutyric acid type A receptor antagonists)
Substrates and products: 2 17beta-hydroxy-5alpha-androstan-3-one + 2 NADPH + 2 H+ -> 5alpha-androstane-3beta,17beta-diol + 5alpha-androstane-3alpha,17beta-diol + 2 NADP+ (product: the rates of 3alpha-diol versus 3beta-diol formation varies significantly among the isoforms. AKR1C1 predominantly catalyzes the formation of 3beta-diol, whereas AKR1C2 and AKR1C4 predominantly catalyze the formation of 3alpha-diol. AKR1C3 shows relatively low reductive activity towards 17beta-hydroxy-5alpha-androstan-3-one, in which 3alpha-diol and 3beta-diol is formed in almost equal amounts); 3alpha-androstanediol + NAD+ -> ? + NADH (AKR1C2 and AKR1C4 act as 3alpha-hydroxysteroid oxidase, AKR1C3 predominantly acts as 17beta-hydroxysteroid oxidase catalyzing the conversion of 3alpha-diol to androsterone, negligible activity with the 3beta-androstanediol)
Cofactors: NADP+; NADPH
Inhibitors (-): Flufenamic acid (inhibits 3alpha-diol versus 3beta-diol formation); NADPH-dependent 3-ketosteroid reductase activity is not inhibited by NAD+; NADPH (potent inhibition of hydroxysteroid oxidase activity by low micromolar concentrations)
KM: 0.0043 mM for 17beta-hydroxy-5alpha-androstan-3-one (pH 7.0, 37°C, spectrophotometric analysis, formation of 3beta-androstanediol or 3alpha-androstanediol)
kcat: 0.003 s-1 for 17beta-hydroxy-5alpha-androstan-3-one (pH 7.0, 37°C, radiometric analysis, formation of 3beta-androstanediol); 0.0493 s-1 for 17beta-hydroxy-5alpha-androstan-3-one (pH 7.0, 37°C, radiometric analysis, formation of 3alpha-androstanediol); 0.052 s-1 for 17beta-hydroxy-5alpha-androstan-3-one (pH 7.0, 37°C, spectrophotometric analysis, formation of 3beta-androstanediol or 3alpha-androstanediol)
Localisation: cytosol
Source tissue: Hep-G2 cell (HepG2 cells which lack 3-ketohydroxysteroid reductase/DELTA5-4ketosteroid isomerase mRNA expression, but express AKR1C1-AKR1C3 are able to convert 17beta-hydroxy-5alpha-androstan-3-one to 3beta-androstanediol and 3alpha-androstanediol)
Cloning: overexpression in Escherichia coli
Names used: AKR1Cs

Marijanovic, Z.; Laubner, D.; Moeller, G.; Gege, C.; Husen, B.; Adamski, J.; Breitling, R. Closing the gap: Identification of human 3-ketosteroid reductase, the last unknown enzyme of mammalian cholesterol biosynthesis (2003), Mol. Endocrinol., 17, 1715-1725.
Organisms: Homo sapiens, Mus musculus
Natural substrates and products: HSD17B7 participates in postsqualene cholesterol biosynthesis [Mus musculus]; HSD17B7 participates in postsqualene cholesterol biosynthesis, HSD17B7 is a novel candidate for inborn errors of cholesterol metabolism [Homo sapiens]
Substrates and products: zymosterone + NADPH -> zymosterol + NADP+ [Mus musculus, Homo sapiens]
Cofactors: NADPH [Mus musculus, Homo sapiens]
Localisation: endoplasmic reticulum [Mus musculus, Homo sapiens]
Source tissue: embryo (high expression levels in the ganglion of the trigeminal nerve and the dorsal root ganglia) [Mus musculus]; ganglion (of the trigeminal nerve, dorsal root ganglia, cranial ganglia) [Mus musculus]; specifically expressed in tissues that are involved in the pathogenesis of congenital cholesterol-deficiency disorders [Mus musculus]; neural tube [Mus musculus]; tail bud [Mus musculus]
Variants: DELTA214-341 (inactive mutant enzyme) [Homo sapiens]
Cloning: expression of HSD17B7 and truncated HSD17B7 (shortened by 127 amino acids at the C terminus) as glutathione-S-transferase fusion protein in Escherichia coli. Erg27p-deficient yeast strain complements the 3-ketosteroid reductase deficiency of the cells and restores growth on sterol-deficient medium [Homo sapiens]; expression of HSD17B7 as a glutathione-S-transferase fusion protein in Escherichia coli. Erg27p-deficient yeast strain complements the 3-ketosteroid reductase deficiency of the cells and restores growth on sterol-deficient medium [Mus musculus]
Names used: HSD17B7 [Mus musculus, Homo sapiens]

Tam, H.; Schlinger, B.A. Activities of 3beta-HSD and aromatase in slices of developing and adult zebra finch brain (2006), Gen. Comp. Endocrinol., 150, 26-33.
Organisms: Taeniopygia guttata
Protein: zebra finch
Natural substrates and products: (3)H-dehydroepiandrosterone + NAD(P)+ -> ?; androstenedione + NAD(P)H -> ?; the enzyme is also involved in synthesis of estradiol and estrone, neurosteroids paly a role in brain develkopment and in stimulation and control of song function
Cofactors: NAD(P)+; NAD(P)H
Source tissue: brain (adult, juvenile, and developing); no differences in activity and localization between femal and male animals, except for the juvenile female slices which shows increased activity; neuron; telencephalic song nucleus HVC; telencephalic song nucleus RA
Names used: 3beta-HSD; 3beta-hydroxysteroid dehydrogenase/isomerase

Steckelbroeck, S.; Oyesanmi, B.; Jin, Y.; Lee, S.H.; Kloosterboer, H.J.; Penning, T.M. Tibolone metabolism in human liver is catalyzed by 3alpha/3beta-hydroxysteroid dehydrogenase activities of the four isoforms of the aldo-keto reductase (AKR)1C subfamily (2006), J. Pharmacol. Exp. Ther., 316, 1300-1309.
Organisms: Homo sapiens
Protein: isozymes AKR1C1 and AKR1C2
Natural substrates and products: tibolone is used to treat climacteric symptoms and prevent osteoporosis, it exerts tissue-selective effects via site-specific metabolism into 3alpha- and 3beta-hydroxymetabolites and a DELTA4-isomer, In Hep-G2 cell cytosol and intact cells tibolone is exclusively reduced to 3beta-hydroxytibolone, tibolone metabolism in human liver is catalyzed by 3alpha/3beta-hydroxysteroid dehydrogenase activities of the four isoforms of the aldo-keto reductase (AKR)1C subfamily, overview
Substrates and products: comparison of substrate specificity and enantioselectivity of AKR1C isozymes, overview; [7alpha,17alpha]-17-hydroxy-7-methyl-19-norpregn-5(10)-en-20-yn-3-one + NADPH -> [7alpha,17alpha]-17-hydroxy-7-methyl-19-norpregn-5(10)-en-20-yn-3-ol + NADP+ (i.e. tibolone, a synthetic hormone; product: reaction product determination and analysis)
Cofactors: NADPH
Inhibitors (-): 5beta-cholanic acid-3alpha,7alpha-diol; Flufenamic acid (in vitro and in vivo inhibition of AKR1C1)
Localisation: cytosol
Source tissue: Hep-G2 cell; hepatocyte (primary, time-dependent reduction of tibolone into 3beta- and 3alpha-hydroxytibolone was observed again in a 4:1 ratio); liver
pH optimum: 7.4 (assay at)
Temperature optimum: 37 °C (assay at)
Cloning: quantitative expression analysis of AKR1C isozymes
Names used: 3-ketosteroid reductase; 3beta-hydroxysteroid dehydrogenase; AKR1C1; AKR1C2

Jin, Y.; Penning, T.M. Molecular docking simulations of steroid substrates into human cytosolic hydroxysteroid dehydrogenases (AKR1C1 and AKR1C2): insights into positional and stereochemical preferences (2006), Steroids, 71, 380-391.
Organisms: Homo sapiens
Protein: AKR1C1 (Q04828)
Reaction and mechanism: a 3beta-hydroxysteroid + NADP+ = a 3-oxosteroid + NADPH + H+ (residues Leu/Val54, Tyr55, His117, Val128, Ile129, His222, and Trp227 are involved in substrate binding, Tyr55, Asp50, Lys84, and His117 form the catalytic tetrad, Tyr55 and His117 together with NADP+ form an oxyanion hole through hydrogen bond networks, molecular docking simulations, detailed overview)
Substrates and products: 5alpha-dihydrotestosterone + NADPH + H+ -> 5alpha-androstan-3alpha,17beta-diol + NADP+ (i.e. DHT, reductive 3alpha-HSD activity of AKR1C1 yielding the 3alpha,17-diol, low activity); 5alpha-dihydrotestosterone + NADPH + H+ -> 5alpha-androstan-3beta,17beta-diol + NADP+ (i.e. DHT, reductive 3beta-HSD activity of AKR1C1 yielding the 3beta,17-diol, preferred reaction); AKR1C1 is a cytosolic hydroxysteroid dehydrogenase, that reduces 3-ketosteroids and 20-ketosteroids, overview, molecular docking simulations with generation of docking targets, overview; progesterone + NADPH -> pregn-4-ene-20alpha-ol-3-one + NADP+ (i.e. pregn-4-ene-3,20-dione); [7alpha,17alpha]-17-hydroxy-7-methyl-19-norpregn-5(10)-en-20-yn-3-one + NADPH -> [7alpha,17alpha]-17-hydroxy-7-methyl-19-norpregn-5(10)-en-20-yn-3-ol + NADP+ (i.e. tibolone, a synthetic hormone)
Cofactors: NADPH
Specific activity: 0.0039 µmol/min/mg (with substrate 5alpha-dihydrotestosterone, formation of the 3alpha-hydroxysteroid); 0.0161 µmol/min/mg (with substrate 5alpha-dihydrotestosterone, formation of the 3beta-hydroxysteroid); 0.0312 µmol/min/mg (with substrate tibolone); 0.0432 µmol/min/mg (with substrate progesterone)
Localisation: cytosol
Names used: 3-ketosteroid reductase; 3beta-hydroxysteroid dehydrogenase; AKR1C1

Taramino, S.; Valachovic, M.; Oliaro-Bosso, S.; Viola, F.; Teske, B.; Bard, M.; Balliano, G. Interactions of oxidosqualene cyclase (Erg7p) with 3-keto reductase (Erg27p) and other enzymes of sterol biosynthesis in yeast (2010), Biochim. Biophys. Acta, 1801, 156-162.
Organisms: Saccharomyces cerevisiae
Function: physiological function (loss of the 3-keto reductase also results in a concomitant loss of activity of the upstream oxidosqualene cyclase. Oxidosqualene cyclase is not required for the 3-ketoreductase activity. In Saccharomyces cerevisiae, the protective relationship between the 3-keto reductase Erg27 and oxidosqualene cyclase Erg7p is not reciprocal)

Taramino, S.; Teske, B.; Oliaro-Bosso, S.; Bard, M.; Balliano, G. Divergent interactions involving the oxidosqualene cyclase and the steroid-3-ketoreductase in the sterol biosynthetic pathway of mammals and yeasts (2010), Biochim. Biophys. Acta, 1801, 1232-1237.
Organisms: Homo sapiens, Mus musculus
Protein: HSD17B7 (P56937) [Homo sapiens]; Hsd17b7 (O88736) [Mus musculus]
Function: physiological function (in NS0 cells deficient in 17beta-hydroxysteroid dehydrogenase type 7 activity, oxidosqualene cyclase is fully active. The protective role of the 3-ketoreductase in yeasts with respect to oxidosqualene cyclase activity is not conserved in mammals) [Mus musculus]
Source tissue: NS0 cell [Mus musculus]
Variants: overexpression of 17beta-hydroxysteroid dehydrogenase type 7 in ERG27-deleted yeast cells. Recombinant strains grow more slowly than the control yeast ERG27-overexpressing strain on sterol-deficient media, whereas the growth rate is normal on media supplemented with a 3-ketoreductase substrate. Mammalian steroid-3-ketoreductase expressed in yeast shows full enzymatic functioanlity but is unable to support the functionality of yeast oxidosqualene cyclase as ERG27 does [Mus musculus, Homo sapiens]
Names used: 17beta-hydroxysteroid dehydrogenase type 7 [Mus musculus, Homo sapiens]

Mo, C.; Valachovic, M.; Randall, S.K.; Nickels, J.T.; Bard. M. Protein-protein interactions among C-4 demethylation enzymes involved in yeast sterol biosynthesis (2002), Proc. Natl. Acad. Sci. USA, 99, 39-44.
Organisms: Saccharomyces cerevisiae
Substrates and products: 4alpha-methylzymosterol + NADP+ -> 3-dehydro-4-methylzymosterol + NADPH + H+
Localisation: endoplasmic reticulum (membrane-associated)
Names used: 3-keto-reductase; Erg27p

Endo, S.; Matsunaga, T.; Kumada, S.; Fujimoto, A.; Ohno, S.; El-Kabbani, O.; Hu, D.; Toyooka, N.; Mano, J.; Tajima, K.; Hara, A. Characterization of rabbit aldose reductase-like protein with 3beta-hydroxysteroid dehydrogenase activity (2012), Arch. Biochem. Biophys., 527, 23-30.
Organisms: Oryctolagus cuniculus
Natural substrates and products: the enzyme, termed AKR1B19, acts not only as a reductase for reactive carbonyl compounds derived from lipid peroxidation like AR-like proteins of other species, but also as a superior reductive 3beta-HSD for 3-keto-5alpha/beta-dihydro-C19/C21/C24-steroids
Substrates and products: 5alpha-androstan-3,17-dione + NADPH + H+ <=> 5alpha-androstan-3beta-ol-17-one + NADP+; 5alpha-dihydrotestosterone + NADPH + H+ <=> 3beta,17beta-dihydroxy-5alpha-androstane + NADP+; 5alpha-pregnan-3,20-dione + NADPH + H+ <=> 5alpha-pregnane-3beta-ol-20-one + NADP+; 5alpha-pregnane-21-ol-3,20-dione + NADPH + H+ <=> 5alpha-pregnane-3beta,21-diol-20-one + NADP+; 5beta-androstan-3,17-dione + NADPH + H+ <=> 5beta-androstan-3beta-ol-17-one + NADP+; 5beta-androstan-3beta-ol-17-one + NADP+ <=> 5beta-androstan-3,17-dione + NADPH + H+; 5beta-androstane-3beta,17beta-diol + NADP+ <=> 5beta-androstane-17beta-ol-3-one + NADPH + H+; 5beta-cholanic acid-3,7-dione + NADPH + H+ <=> 5beta-cholanic acid-3beta-ol-7-one + NADP+; 5beta-dihydrocorticosterone + NADPH + H+ <=> (3beta,5beta,11beta)-3,11,21-trihydroxypregnan-20-one + NADP+; 5beta-dihydrocortisone + NADPH + H+ <=> ?; 5beta-dihydrotestosterone + NADPH + H+ <=> 3beta,17beta-dihydroxy-5beta-androstane + NADP+; 5beta-hydroxy-5beta cholanic acid + NADP+ <=> 3-oxo-5-beta-cholanic acid + NADPH + H+; 5beta-pregnan-3,20-dione + NADPH + H+ <=> 5beta-pregnane-3beta-ol-20-one + NADP+; 5beta-pregnane-20-ol-3-one + NADPH + H+ <=> 5beta-pregnane-3beta,20-diol + NADP+; 5beta-pregnane-21-ol-3,20-dione + NADPH + H+ <=> 5beta-pregnane-3beta,21-diol-20-one + NADP+; 5beta-pregnane-3beta,20alpha-diol + NADP+ <=> 5beta-pregnane-20alpha-ol-3-one + NADPH + H+; 5beta-pregnane-3beta,20beta-diol + NADP+ <=> 5beta-pregnane-20beta-ol-3-one + NADPH + H+; 5beta-pregnane-3beta,21-diol-20-one + NADP+ <=> 5beta-pregnane-21-ol-3,20-dione + NADPH + H+; 5beta-pregnane-3beta-ol-20-one + NADP+ <=> 5beta-pregnan-3,20-dione + NADPH + H+; dehydrolithocholic acid + NADPH + H+ <=> ?; farnesol + NADP+ -> farnesal + NADPH + H+; geranylgeraniol + NADP+ -> geranylgeranial + NADPH + H+; isolithocholic acid + NADP+ <=> ? + NADPH + H+; methylglyoxal + NADP+ -> ? + NADPH + H+; substrate specificity of the bifunctional enzyme, for carbonyl compounds and steroids, overview. No reductase activity is observed for 17- and 20-ketosteroids, DELTA4-3-ketosteroids (testosterone, 4-androstene-3,17-dione and progesterone), and prostaglandins (D2, E2, and A1). In the reverse reaction, the enzyme oxidizes 3beta-hydroxy-5alpha/beta-dihydrosteroids, but shows no significant dehydrogenase activity for DELTA5-3beta-hydroxysteroids (dehydroepiandrosterone, pregnenolone, and 5-pregnene-3beta,20alpha-diol) and 3alpha-hydroxysteroids (5alpha/beta-androstan-3alpha-ol-17-ones, 5alpha/beta-androstane-3alpha,17beta-diols, 5alpha/beta-pregnan-3alpha-ol-20-ones and lithocholic acid). The reactivity towards all-trans-retinal of AKR1B19 is low; pyridine-3-aldehyde + NADP+ -> pyridin-3-ylmethanol + NADPH + H+
Cofactors: NADH (the NADH-linked reductase activity is only 18% of the NADPH-linked activity); NADPH (AKR1B19 shows high coenzyme preference to NADPH)
Inhibitors (-): (Z)-2-(4-methoxyphenylimino)-7-hydroxy-N-(pyridin-2-yl)-2H-chromene-3-carboxamide (noncompetitive in the reduction reaction, competitive in the oxidation reaction); 3-(4-hydroxy-2-methoxyphenyl)acrylic acid 3-(3-hydroxyphenyl)propyl ester (uncompetitive in the reduction reaction, competitive in the oxidation reaction); AL1567; bisdemethoxycurcumin; diethylstilbestrol; Diphenic acid (competitive in the oxidation reaction); epalrestat; minalrestat (competitive in the oxidation reaction); oleanolic acid (competitive in the oxidation reaction); quercetin; sorbinil; sulindac; Tolrestat (competitive in the oxidation reaction); zopolrestat
IC50: 0.000008 mM for (Z)-2-(4-methoxyphenylimino)-7-hydroxy-N-(pyridin-2-yl)-2H-chromene-3-carboxamide (pH 7.4, 25°C, wild-type enzyme); 0.000043 mM for minalrestat (pH 7.4, 25°C, wild-type enzyme); 0.00006 mM for 3-(4-hydroxy-2-methoxyphenyl)acrylic acid 3-(3-hydroxyphenyl)propyl ester (pH 7.4, 25°C, wild-type enzyme); 0.00016 mM for Tolrestat (pH 7.4, 25°C, wild-type enzyme); 0.0004 mM for oleanolic acid (pH 7.4, 25°C, wild-type enzyme); 0.0006 mM for bisdemethoxycurcumin (pH 7.4, 25°C, wild-type enzyme); 0.00086 mM for sulindac (pH 7.4, 25°C, wild-type enzyme); 0.0012 mM for zopolrestat (pH 7.4, 25°C, wild-type enzyme); 0.0015 mM for quercetin (pH 7.4, 25°C, wild-type enzyme); 0.0015 mM for epalrestat (pH 7.4, 25°C, wild-type enzyme); 0.0017 mM for AL1567 (pH 7.4, 25°C, wild-type enzyme); 0.0028 mM for diethylstilbestrol (pH 7.4, 25°C, wild-type enzyme); 0.0053 mM for sorbinil (pH 7.4, 25°C, wild-type enzyme); 0.26 mM for Diphenic acid (pH 7.4, 25°C, wild-type enzyme)
KM: 0.001 mM for NADPH (pH 7.4, 25°C, wild-type enzyme); 0.0023 mM for 5beta-pregnane-21-ol-3,20-dione (pH 7.4, 25°C, mutant L116F); 0.0024 mM for 5beta-pregnane-21-ol-3,20-dione (pH 7.4, 25°C, wild-type enzyme); 0.0035 mM for 5beta-dihydrotestosterone (pH 7.4, 25°C, wild-type enzyme); 0.0072 mM for 5beta-dihydrotestosterone (pH 7.4, 25°C, mutant L116F); 0.011 mM for Pyridine-3-aldehyde (pH 7.4, 25°C, wild-type enzyme and mutant F303Q); 0.013 mM for 5beta-pregnane-21-ol-3,20-dione (pH 7.4, 25°C, mutant F303Q); 0.017 mM for 5beta-dihydrotestosterone (pH 7.4, 25°C, mutant F303Q); 0.02 mM for 5beta-dihydrotestosterone (pH 7.4, 25°C, mutant M304S); 0.022 mM for Pyridine-3-aldehyde (pH 7.4, 25°C, mutant L116F); 0.023 mM for 5beta-pregnane-21-ol-3,20-dione (pH 7.4, 25°C, mutant M304S); 0.039 mM for 5beta-dihydrotestosterone (pH 7.4, 25°C, mutant F303Q/M304S); 0.039 mM for Pyridine-3-aldehyde (pH 7.4, 25°C, mutant M304S); 0.048 mM for Pyridine-3-aldehyde (pH 7.4, 25°C, mutant F303Q/M304S); 0.05 mM for 5beta-pregnane-21-ol-3,20-dione (pH 7.4, 25°C, mutant F303Q/M304S); 0.18 mM for methylglyoxal (pH 7.4, 25°C, mutant L116F); 0.209 mM for methylglyoxal (pH 7.4, 25°C, mutant M304S); 0.222 mM for methylglyoxal (pH 7.4, 25°C, wild-type enzyme); 0.25 mM for methylglyoxal (pH 7.4, 25°C, mutant F303Q/M304S); 0.253 mM for methylglyoxal (pH 7.4, 25°C, mutant F303Q)